TRIM17 (tripartite motif containing 17)
Signalling relations curated in SPIKE. Organism: Homo sapiens.

- Interacts with: UBE2D4 (Y2H) [PMID 19549727]; UBE2D3 (Y2H) [PMID 19549727]; UBE2D2 (Y2H) [PMID 19549727]; UBE2D1 (Y2H) [PMID 19549727]; TRIM39 (IP) [PMID 16189514]